Decrease, neural network maturation leads to Locomotor function. Impaired
Key event relationship 3657, AOP-Wiki
Upstream event: Decrease, neural network maturation
Downstream event: Locomotor function. Impaired

Part of:
- Decreased thyroid hormone levels in the brain regulated via transport, metabolism and TR activation leading to decreased cognition and motor function (AOP 610)